TAB1: innate immunity interactions
Curated in InnateDB. Organism: Homo sapiens.

- Complex of 3 interactors (physical association). anti tag coimmunoprecipitation, fibroblast, kidney, PMID 9663660
- Complex of 3 interactors (physical association). anti tag coimmunoprecipitation, fibroblast, kidney, PMID 9878061
- Complex of 3 interactors (physical association). coimmunoprecipitation, kidney cell line, PMID 12242293
- Complex of 4 interactors (physical association). anti tag coimmunoprecipitation, epithelial cell, embryonic kidney cell line, PMID 21903422
- Complex of 4 interactors (physical association). coimmunoprecipitation, kidney cell line, PMID 12242293
- Complex of 5 interactors (physical association). anti tag coimmunoprecipitation, epithelial cell, embryonic kidney cell line, PMID 21903422
- Complex of 6 interactors (physical association). anti tag coimmunoprecipitation, epithelial cell, embryonic kidney cell line, PMID 21903422
- MAPK14 physically interacts with TAB1 (physical interaction). anti tag coimmunoprecipitation, kidney cell line, PMID 16648477; x-ray crystallography, PMID 16648477; anti tag coimmunoprecipitation, kidney cell line, PMID 12429732; pull down, PMID 11847341; two hybrid, PMID 21900206; coimmunoprecipitation, PMID 12829618
- SMAD7 physically interacts with TAB1 (physical interaction). anti tag coimmunoprecipitation, kidney cell line, PMID 11737269; coimmunoprecipitation, epithelial cell, embryonic kidney cell line, PMID 11737269
- TAB1 interacts with MAP3K7 (physical association). anti tag coimmunoprecipitation, PMID 16845370; coimmunoprecipitation, neutrophil, peripheral blood mononuclear cell, PMID 20200282; affinity chromatography technology, PMID 14670075; affinity chromatography technology, PMID 12975377; affinity chromatography technology, PMID 10838074; affinity chromatography technology, PMID 21903422; affinity chromatography technology, PMID 19026643; affinity chromatography technology, PMID 12242293; affinity chromatography technology, PMID 22167179; affinity chromatography technology, PMID 8638164; affinity chromatography technology, PMID 20538596; affinity chromatography technology, PMID 19556242; affinity chromatography technology, PMID 19232515; affinity chromatography technology, PMID 18456659; affinity chromatography technology, PMID 20200282; affinity chromatography technology, PMID 15590691; affinity chromatography technology, PMID 12429732; affinity chromatography technology, PMID 16260783; affinity chromatography technology, PMID 10702308; proximity ligation assay, PMID 25241761; affinity chromatography technology, PMID 23934659
- TAB1 interacts with TGFBR1 (physical association). anti tag coimmunoprecipitation, epithelial cell, mammary gland, PMID 18316610
- TAB1 physically interacts with BIRC7 (physical interaction). anti tag coimmunoprecipitation, kidney cell line, PMID 11865055
- TAB1 physically interacts with MAP3K7 (physical interaction). anti tag coimmunoprecipitation, kidney cell line, PMID 10921914; anti tag coimmunoprecipitation, kidney cell line, PMID 12429732; coimmunoprecipitation, kidney cell line, PMID 14670075; anti tag coimmunoprecipitation, epithelial cell, cervical cancer cell line, PMID 10838074; anti tag coimmunoprecipitation, kidney cell line, PMID 10702308; coimmunoprecipitation, epithelial cell, cervical cancer cell line, PMID 15590691; coimmunoprecipitation, kidney cell line, PMID 17348859; tandem affinity purification, PMID 14743216; enzymatic study, PMID 19232515; two hybrid, PMID 8638164; enzymatic study, PMID 20538596; enzymatic study, PMID 10702308; two hybrid, PMID 9878061; two hybrid, PMID 22158122
- TAB1 physically interacts with MAPK11 (physical interaction). anti tag coimmunoprecipitation, kidney cell line, PMID 16648477
- TAB1 physically interacts with MAPK8 (physical interaction). anti tag coimmunoprecipitation, kidney cell line, PMID 11865055
- TAB1 physically interacts with RIPK2 (physical interaction). anti tag coimmunoprecipitation, kidney cell line, PMID 18079694
- TAB1 physically interacts with SMAD6 (physical interaction). anti tag coimmunoprecipitation, kidney cell line, PMID 11737269; coimmunoprecipitation, epithelial cell, embryonic kidney cell line, PMID 11737269
- TAB1 physically interacts with TAB2 (physical interaction). anti tag coimmunoprecipitation, kidney cell line, PMID 10882101; coimmunoprecipitation, kidney cell line, PMID 14670075; pull down, PMID 18021073; two hybrid, PMID 21988832
- TAB1 physically interacts with TAB3 (physical interaction). coimmunoprecipitation, kidney cell line, PMID 14670075; pull down, PMID 18021073
- TAB1 physically interacts with TRAF6 (physical interaction). coimmunoprecipitation, kidney cell line, PMID 10882101
- TAB1 physically interacts with XIAP (physical interaction). anti tag coimmunoprecipitation, kidney cell line, PMID 12048196; x-ray crystallography, PMID 17560374; surface plasmon resonance, PMID 17560374; anti tag coimmunoprecipitation, kidney cell line, PMID 11865055; coimmunoprecipitation, fibroblast, kidney, PMID 9878061; two hybrid, PMID 9878061
- TAB1 physically interacts with ZMYND11 (physical interaction). anti tag coimmunoprecipitation, fibroblast, kidney, PMID 9663660; two hybrid, PMID 9663660